casp3a (ZFIN:ZDB-GENE-011210-1)
Organism: Danio rerio
Type: Gene Ontology causal activity model

Annotated activities:
- casp3a acts causally upstream of or within positive regulation of apoptotic process [direct assay: PMID 16888647]
- casp3a acts causally upstream of or within regulation of collateral sprouting in absence of injury [mutant phenotype: PMID 24385488]
- casp3a acts causally upstream of or within cellular response to xenobiotic stimulus [direct assay: PMID 16769228]
- casp3a acts causally upstream of or within cellular response to retinoic acid [direct assay: PMID 16769228]
- casp3a acts causally upstream of or within apoptotic process [mutant phenotype: PMID 18515717]
- casp3a acts causally upstream of or within cellular response to antibiotic [direct assay: PMID 16769228]
- casp3a has peptidase activity [mutant phenotype: PMID 18515717]